PLA2G4A: pathway-derived functional interactions
Reactome functional interaction network. Organism: Homo sapiens.

- PLA2G4A is acted on by [activation, catalysis] MAPK11, MAPK14.
- PLA2G4A is acted on by [activation] FCER1A, FCER1G, IGHE, LYN, MAP2K1, MAP2K2, MKNK1, MS4A2, SYK.
- PLA2G4A is acted on by [catalysis] MAPK1, MAPK12, MAPK13, PRKCG.